iMM1415: Blood Group Biosynthesis
Organism: Mus musculus
31 reactions and 8 genes.

- (Gal)2 (GalNAc)1 (Glc)1 (GlcNAc)1 (LFuc)1 (Cer)1 + UDPgalactose -> (Gal)3 (GalNAc)1 (Glc)1 (GlcNAc)1 (LFuc)1 (Cer)1 + H+ + UDP C9H11N2O12P2 in the golgi apparatus. UDP-GlcNAc:betaGal beta-1,3-N-acetylglucosaminyltransferase 3, Golgi apparatus, encoded by B3gnt3. MetaNetX MNXR96175.
- (Gal)3 (GalNAc)1 (Glc)1 (GlcNAc)1 (LFuc)1 (Cer)1 + GDP-L-fucose -> Type IIIH glycolipid + GDP C10H12N5O11P2 + H+ in the golgi apparatus. Galactoside 2-alpha-L-fucosyltransferase 1, encoded by Fut1. MetaNetX MNXR99725.
- (Gal)3 (GalNAc)1 (Glc)1 (GlcNAc)2 (LFuc)1 (Cer)1 + UDPgalactose -> (Gal)4 (GalNAc)1 (Glc)1 (GlcNAc)2 (LFuc)1 (Cer)1 + H+ + UDP C9H11N2O12P2 in the golgi apparatus. UDP-GlcNAc:betaGal beta-1,3-N-acetylglucosaminyltransferase 3, Golgi apparatus, encoded by B3gnt3. MetaNetX MNXR96179.
- (Gal)4 (GalNAc)1 (Glc)1 (GlcNAc)2 (LFuc)1 (Cer)1 + GDP-L-fucose -> (Gal)4 (GalNAc)1 (Glc)1 (GlcNAc)2 (LFuc)2 (Cer)1 + GDP C10H12N5O11P2 + H+ in the golgi apparatus. Galactoside 2-alpha-L-fucosyltransferase 1, encoded by Fut1. MetaNetX MNXR99729.
- Galactosyl glucosyl ceramide + UDP-N-acetyl-D-glucosamine -> (Gal)1 (Glc)1 (GlcNAc)1 (Cer)1 + H+ + UDP C9H11N2O12P2 in the golgi apparatus. UDP-GlcNAc:betaGal beta-1,3-N-acetylglucosaminyltransferase 5, encoded by B3gnt5. MetaNetX MNXR96198.
- (Gal)1 (Glc)1 (GlcNAc)1 (Cer)1 + UDPgalactose -> Lc4Cer + H+ + UDP C9H11N2O12P2 in the golgi apparatus. Beta galactosyltransferase, no gene assigned. MetaNetX MNXR96167.
- Lc4Cer + GDP-L-fucose -> Type IH glycolipid + GDP C10H12N5O11P2 + H+ in the golgi apparatus. Galactoside 2-alpha-L-fucosyltransferase 1 (EC 2.4.1.69), encoded by Fut1. MetaNetX MNXR99721.
- (Gal)1 (Glc)1 (GlcNAc)1 (Cer)1 + UDPgalactose -> Lactoneotetraosylceramide + H+ + UDP C9H11N2O12P2 in the golgi apparatus. UDP-GlcNAc:betaGal beta-1,3-N-acetylglucosaminyltransferase 3, Golgi apparatus, encoded by B3gnt3. MetaNetX MNXR96173.
- Lactoneotetraosylceramide + UDP-N-acetyl-D-glucosamine -> NLc5Cer + H+ + UDP C9H11N2O12P2 in the golgi apparatus. UDP-GlcNAc:betaGal beta-1,3-N-acetylglucosaminyltransferase 1, encoded by B3gnt2. MetaNetX MNXR96169.
- NLc5Cer + UDPgalactose -> I-antigen + H+ + UDP C9H11N2O12P2 in the golgi apparatus. UDP-GlcNAc:betaGal beta-1,3-N-acetylglucosaminyltransferase 3, Golgi apparatus, encoded by B3gnt3. MetaNetX MNXR96177.
- I-antigen + UDP-N-acetyl-D-glucosamine -> NLc7Cer + H+ + UDP C9H11N2O12P2 in the golgi apparatus. UDP-GlcNAc:betaGal beta-1,3-N-acetylglucosaminyltransferase 1, encoded by B3gnt2 or B3gnt2. MetaNetX MNXR96171.
- NLc7Cer + UDPgalactose -> NLc8Cer + H+ + UDP C9H11N2O12P2 in the golgi apparatus. UDP-GlcNAc:betaGal beta-1,3-N-acetylglucosaminyltransferase 3, Golgi apparatus, encoded by B3gnt3. MetaNetX MNXR96183.
- NLc8Cer + GDP-L-fucose -> (Gal)4 (Glc)1 (GlcNAc)3 (LFuc)1 (Cer)1 + GDP C10H12N5O11P2 + H+ in the golgi apparatus. Alpha-(1,3)-fucosyltransferase, encoded by Fut9. MetaNetX MNXR99763.
- (Gal)4 (Glc)1 (GlcNAc)3 (LFuc)1 (Cer)1 + GDP-L-fucose -> (Gal)4 (Glc)1 (GlcNAc)3 (LFuc)2 (Cer)1 + GDP C10H12N5O11P2 + H+ in the golgi apparatus. Alpha-(1,3)-fucosyltransferase, encoded by Fut9. MetaNetX MNXR99743.
- (Gal)4 (Glc)1 (GlcNAc)3 (LFuc)2 (Cer)1 + GDP-L-fucose -> (Gal)4 (Glc)1 (GlcNAc)3 (LFuc)3 (Cer)1 + GDP C10H12N5O11P2 + H+ in the golgi apparatus. Alpha-(1,3)-fucosyltransferase, encoded by Fut9. MetaNetX MNXR99745.
- I-antigen + GDP-L-fucose -> VI2Fuc-nLc6 + GDP C10H12N5O11P2 + H+ in the golgi apparatus. Galactoside 2-alpha-L-fucosyltransferase 1, encoded by Fut1. MetaNetX MNXR99727.
- VI2Fuc-nLc6 + GDP-L-fucose -> (Gal)3 (Glc)1 (GlcNAc)2 (LFuc)2 (Cer)1 + GDP C10H12N5O11P2 + H+ in the golgi apparatus. Alpha-(1,3)-fucosyltransferase, encoded by Fut9. MetaNetX MNXR99753.
- (Gal)3 (Glc)1 (GlcNAc)2 (LFuc)2 (Cer)1 + GDP-L-fucose -> (Gal)3 (Glc)1 (GlcNAc)2 (LFuc)3 (Cer)1 + GDP C10H12N5O11P2 + H+ in the golgi apparatus. Alpha-(1,3)-fucosyltransferase, encoded by Fut9. MetaNetX MNXR99755.
- I-antigen + GDP-L-fucose -> V3Fuc-nLc6Cer + GDP C10H12N5O11P2 + H+ in the golgi apparatus. Alpha-(1,3)-fucosyltransferase, encoded by Fut9. MetaNetX MNXR99757.
- V3Fuc-nLc6Cer + GDP-L-fucose -> V3Fuc,III3Fuc-nLc6Cer + GDP C10H12N5O11P2 + H+ in the golgi apparatus. Alpha-(1,3)-fucosyltransferase, encoded by Fut9. MetaNetX MNXR99759.
- I-antigen + GDP-L-fucose -> III3Fuc-nLc6Cer + GDP C10H12N5O11P2 + H+ in the golgi apparatus. Alpha-(1,3)-fucosyltransferase, encoded by Fut9. MetaNetX MNXR99761.
- I-antigen + UDP-N-acetyl-D-glucosamine -> (Gal)3 (Glc)1 (GlcNAc)3 (Cer)1 + H+ + UDP C9H11N2O12P2 in the golgi apparatus. N-acetyllactosaminide beta-1,6-N-acetylglucosaminyl-transferase, encoded by Gcnt2. MetaNetX MNXR100076.
- (Gal)3 (Glc)1 (GlcNAc)3 (Cer)1 + UDPgalactose -> I-antigen + H+ + UDP C9H11N2O12P2 in the golgi apparatus. UDP-GlcNAc:betaGal beta-1,3-N-acetylglucosaminyltransferase 3, Golgi apparatus, encoded by B3gnt3. MetaNetX MNXR96181.
- I-antigen + 2 GDP-L-fucose -> (Gal)4 (Glc)1 (GlcNAc)3 (LFuc)2 (Cer)1 + 2 GDP C10H12N5O11P2 + 2 H+ in the golgi apparatus. Galactoside 2-alpha-L-fucosyltransferase 1, encoded by Fut1. MetaNetX MNXR99731.
- CMP-N-acetylneuraminate + I-antigen -> VI3NeuAc-nLc6Cer + CMP C9H12N3O8P + H+ in the golgi apparatus. Type 2 lactosamine alpha-2,3-sialyltransferase, encoded by St3gal6. MetaNetX MNXR104553.
- Lactoneotetraosylceramide + GDP-L-fucose -> Type IIH glycolipid + GDP C10H12N5O11P2 + H+ in the golgi apparatus. Galactoside 2-alpha-L-fucosyltransferase 1, encoded by Fut1. MetaNetX MNXR99723.
- Type IIH glycolipid + GDP-L-fucose -> Ley glycolipid + GDP C10H12N5O11P2 + H+ in the golgi apparatus. Alpha-(1,3)-fucosyltransferase, encoded by Fut9. MetaNetX MNXR99751.
- Lactoneotetraosylceramide + GDP-L-fucose -> Lacto-N-fucopentaosyl III ceramide + GDP C10H12N5O11P2 + H+ in the golgi apparatus. Alpha-(1,3)-fucosyltransferase, encoded by Fut9. MetaNetX MNXR99747.
- CMP-N-acetylneuraminate + Lactoneotetraosylceramide -> Sialyl-3-paragloboside + CMP C9H12N3O8P + H+ in the golgi apparatus. Type 2 lactosamine alpha-2,3-sialyltransferase (EC 2.4.99.10), encoded by St3gal6. MetaNetX MNXR104551.
- Sialyl-3-paragloboside + GDP-L-fucose -> IV3-a-NeuAc,III3-a-Fuc-nLc4Cer + GDP C10H12N5O11P2 + H+ in the golgi apparatus. Alpha-(1,3)-fucosyltransferase, encoded by Fut9. MetaNetX MNXR99749.
- Sialyl-3-paragloboside + CMP-N-acetylneuraminate -> 3',8'-LD1 + CMP C9H12N3O8P + H+ in the golgi apparatus. Alpha-2,8-sialyltransferase 8E, encoded by St8sia5. MetaNetX MNXR104590.